Relations of Homo sapiens TSPAN15 in Comparative Toxicogenomics Database, through Pathway Commons

TSPAN15 is affected by (+)-catechin [PMID 24763279]; (-)-epigallocatechin 3-gallate [PMID 22079256]; 4,4'-sulfonyldiphenol [PMID 27685785, 30951980]; Lasiocarpine [PMID 32234424]; N-Nitrosopyrrolidine [PMID 32234424]; N-methyl-4-phenylpyridinium [PMID 24810058]; O-methyleugenol [PMID 32234424]; aflatoxin B1 [PMID 27153756, 30157460]; benzo[a]pyrene [PMID 22316170, 27901495, 32234424]; bisphenol A [PMID 31601247]; cadmium atom [PMID 35301059]; chromium(6+) [PMID 30690063]; cisplatin [PMID 27392435]; cyclosporin A [PMID 27989131]; entinostat [PMID 27188386]; fulvestrant [PMID 31601247]; ketoconazole [PMID 36621641]; nickel sulfate [PMID 22714537]; permethrin [PMID 37047231]; potassium chromate [PMID 22079256, 22714537]; sunitinib [PMID 31533062]; tris(2-butoxyethyl) phosphate [PMID 29024780]; valproic acid [PMID 25979313, 28001369]; zoledronic acid [PMID 24714768].